Organism: Mus musculus

Receptors in cell-cell communication lists:
1. Vldlr (Very low-density lipoprotein receptor): listed by Baccin 2020, Cain 2020, CellTalkDB, LIANA mouse consensus, OmniPath ligrecextra, Skelly 2018; secreted ligand; curators' verdict: not expressed; PMID 29209441, 17452316
2. Ldlr (Low-density lipoprotein receptor): listed by CellTalkDB, LIANA mouse consensus, OmniPath ligrecextra; inhibition; PMID 25110901, 29209441, 22081141, 18753623, 17435765, 18250299, 25613181, 19224862, 23085658, 19001363, 24440079
3. Aplp2 (Amyloid beta precursor like protein 2): listed by CellTalkDB, LIANA mouse consensus; PMID 26085104
4. Lrp1 (Prolow-density lipoprotein receptor-related protein 1): listed by CellTalkDB, LIANA mouse consensus; PMID 23675525
5. Lrp8 (Low-density lipoprotein receptor-related protein 8): listed by CellTalkDB, LIANA mouse consensus; PMID 18675252
6. Sort1 (Sortilin): listed by CellTalkDB, LIANA mouse consensus; PMID 24506872
7. Cd36 (Platelet glycoprotein 4): listed by LIANA mouse consensus
8. Cd81 (CD81 antigen): listed by LIANA mouse consensus

Ligand: Pcsk9
Protein name: Proprotein convertase subtilisin/kexin type 9